KDPD-MONOMER (cpd29312) in ModelSEED biochemistry

Formed in:
- KDPE-MONOMER + PHOSPHO-KDPD <=> CPLX0-7795 + KDPD-MONOMER (rxn28762)
Consumed in:
- ATP + KDPD-MONOMER <=> ADP + PHOSPHO-KDPD (rxn27958)